Organism: Bordetella bronchiseptica (strain ATCC BAA-588 / NCTC 13252 / RB50) (Alcaligenes bronchisepticus)

Sub-pathway: L-homocysteine from S-adenosyl-L-homocysteine
Step 1 of 1: Adenosylhomocysteinase, gene ahcY (BB0198), UniProt Q7WQX5, EC 3.13.2.1
  S-adenosyl-L-homocysteine + H2O = L-homocysteine + adenosine [RHEA:21708]
  Cofactors: NAD(+)
  Location: Cytoplasm
  Evidence for the pathway: by sequence model

Pathway: L-homocysteine biosynthesis (amino-acid biosynthesis) in Bordetella bronchiseptica (strain ATCC BAA-588 / NCTC 13252 / RB50) (Alcaligenes bronchisepticus).
